Pentose phosphate pathway in an organism that the file does not name
Subsystem of OptFlux repository model iMF721, a genome-scale metabolic model of an organism that the file does not name. It holds 15 reactions and 14 genes.
The model file names no subsystems; reactions are grouped by the subsystem or pathway that their identifiers have in BiGG, VMH, KEGG or MetaCyc, so a group may be only a fragment of its pathway.

reaction | equation | compartment | EC | gene rule | PMID
2-Deoxy-D-ribose 1-phosphate 1,5-phosphomutase | deoxyribose-1-phosphate <-> deoxyribose-5-phosphate | cytosol | 5.4.2.7 | PSHAb0081 | -
2-Deoxy-D-ribose-5-phosphate acetaldehyde-lyase | deoxyribose-5-phosphate <-> Acetaldehyde + Glyceraldehyde3-phosphate | cytosol | 4.1.2.4 | PSHAa0214 | -
Sedoheptulose-7-phosphate:D-glyceraldehyde-3-phosphate | Glyceraldehyde3-phosphate + Sedoheptulose7-phosphate <-> ribose-5-phosphate + D-Xylulose5-phosphate | cytosol | 2.2.1.1 | PSHAa0671 | -
ATP:D-ribose-5-phosphate pyrophosphotransferase | ATP + ribose-5-phosphate -> AMP + PRPP | cytosol | 2.7.6.1 | PSHAa1054 | -
D-Ribose-5-phosphate ketol-isomerase | ribose-5-phosphate <-> D-Ribulose5-phosphate | cytosol | 5.3.1.6 | PSHAa0667 | -
D-Ribulose-5-phosphate 3-epimerase | D-Ribulose5-phosphate <-> D-Xylulose5-phosphate | cytosol | 5.1.3.1 | PSHAa2710 | -
D-Ribose 1,5-phosphomutase | Ribose 1-phosphate <-> ribose-5-phosphate | cytosol | 5.4.2.7 | PSHAb0081 | -
Sedoheptulose-7-phosphate:D-glyceraldehyde-3-phosphate | Glyceraldehyde3-phosphate + Sedoheptulose7-phosphate <-> D-fructose-6-phosphate + D-Erythrose4-phosphate | cytosol | 2.2.1.2 | PSHAa2559 | -
2-dehydro-3-deoxy-D-gluconate-6-phosphate | 2-Keto-3-deoxy-6-phosphogluconate <-> Pyruvate + Glyceraldehyde3-phosphate | cytosol | 4.1.2.-, 4.1.2.14 | PSHAa1367 | -
beta-D-Glucose-6-phosphate:NADP+ 1-oxoreductase | NADP + beta-D-Glucose 6-phosphate <-> NADPH + H+ + 6-phospho-D-glucono-1-5-lactone | cytosol | 1.1.1.49 | PSHAa1140 | -
6-Phospho-D-glucono-1,5-lactone lactonohydrolase | H2O + 6-phospho-D-glucono-1-5-lactone <-> H+ + 6-Phospho-D-gluconate | cytosol | 3.1.1.31 | PSHAa1141 | -
6-Phospho-D-gluconate hydro-lyase | 6-Phospho-D-gluconate -> H2O + 2-Keto-3-deoxy-6-phosphogluconate | cytosol | 4.2.1.12 | PSHAa1366 | -
ATP:2-dehydro-3-deoxy-D-gluconate 6-phosphotransferase | ATP + 2-keto-3-deoxygluconate <-> ADP + 2-Keto-3-deoxy-6-phosphogluconate | cytosol | 2.7.1.178, 2.7.1.45 | PSHAa1745 | -
6-Phospho-D-gluconate:NADP+ 2-oxidoreductase (decarboxylating) | NADP + 6-Phospho-D-gluconate -> NADPH + CO2 + D-Ribulose5-phosphate | cytosol | 1.1.1.351, 1.1.1.44 | PSHAa1407 | -
ATP:D-Gluconate 6-phosphotransferase | ATP + GLCN <-> ADP + 6-Phospho-D-gluconate | cytosol | 2.7.1.12 | PSHAb0480 | -